Candidate Homo sapiens genes, from OCR of the figure and alias matching: APC, GSK3B, CTNNB1

Caption: Hypothetic model of signaling pathways involved in the differentiation of hiPSC-CM from mesodermal progenitors. Canonical Wnt signaling releases β-catenin from the axin-GSK3β complex, whereas non canonical Wnt signaling acts via activation of the PKC (protein kinase C) pathway and elevates the cytoplasmic calcium levels. The Axin - GSK3β complex consist of the axin protein and GSK3β (glycogen synthesis kinase three β) together with APC (adenomatosis polyposis coli), CK1 (casein kinase 1) and β-catenin. IWP2: small molecule inhibitor of porcupine pathway; XAV939: small molecule inhibitor of tankyrase pathway; MEK-ERK 1/2: mitogen-activated protein kinase-extracellular-signal regulated kinases 1 and 2; ascorbate: L-ascorbic acid phosphate magnesium n-hydrate.
Paper: Generation of human induced pluripotent stem cell-derived cardiomyocytes in 2D monolayer and scalable 3D suspension bioreactor cultures with reduced batch-to-batch variations. Sarkawt Hamad, et al. Theranostics. 2019;9(24):7222-7238. PMC6831300, Figure 8
Pathway figure: Hypothetic model of signaling pathways involved in the differentiation of hiPSC-CM from mesodermal progenitors
